Organism: Homo sapiens

Steps, following the curated links (steps without a link are placed after those that make their inputs):

Step 1. IMP + H2O => inosine + phosphate
Cytosolic purine 5'-nucleotidase (NT5C2) catalyzes the hydrolysis of GMP, dGMP, IMP, and dIMP to yield the corresponding nucleosides and orthophosphate (Bianchi and Spychala 2003; Spychala et al. 1988). The active form of the enzyme is a tetramer and has an absolute requirement for magnesium ions (Spychala et al. 1988; Wallden et al. 2007). Consistent with the biochemical properties of purified enzyme, cultured cells overexpressing the enzyme from a recombinant DNA clone showed enhanced activity against inosine and guanosine monophosphates, but not adenosine monophosphate (Gazziola et al. 2001; Sala-Newby et al. 2000).
Equation: (d)GMP, (d)IMP + H2O → Gu-Rib, dG, Ino, dI + Pi
Takes place in: cytosol
Enzyme or catalyst: NT5C2 tetramer, 5'-nucleotidase activity (EC 3.1.3.5)
Where:
  (d)GMP, (d)IMP = any of GMP, dGMP, IMP, dIMP(2-)
  GMP = guanosine 5'-monophosphate(2-)
  dGMP = 2'-deoxyguanosine 5'-monophosphate(2-)
  dIMP(2-) = 2'-deoxyinosine 5'-phosphate(2-)
  Gu-Rib, dG, Ino, dI = any of Gua-Rib, dG, Ino, dI
  Gua-Rib = guanosine
  dG = 2'-deoxyguanosine
  Ino = inosine
  dI = 2'-deoxyinosine
  NT5C2 tetramer = complex of 4 NT5C2, 4 Mg2+
PMID: 10766785, 12947102, 2848805, 17405878, 11083867
Follows, from another pathway: FAICAR => IMP + H2O; XMP + L-Glutamine + ATP + H2O => GMP + L-Glutamate + AMP + pyrophosphate; AMP + H2O => IMP + NH4+ (AMPD); guanine or hypoxanthine + PRPP => GMP or IMP + PPi (HPRT1)
Leads to: step 2

Step 2. guanosine + phosphate => alpha-D-ribose 1-phosphate + guanine
Cytosolic purine nucleoside phosphorylase (PNP) trimer catalyzes the reversible reaction of guanosine or deoxyguanosine with orthophosphate to form guanine and ribose 1-phosphate or deoxyribose 1-phosphate (Ealick et al. 1990; Wiginton et al. 1980). PNP deficiency in vivo is associated with accumulation of guanosine and deoxyguanosine and leads to immunodeficiency (Williams et al. 1987).
Equation: Pi + G, dG → R1P, dRibP + Gua
Takes place in: cytosol
Enzyme or catalyst: NP trimer, purine-nucleoside phosphorylase activity (EC 2.4.2.1)
Where:
  G, dG = any of Gua-Rib, dG
  R1P, dRibP = any of R1P, dRibP
  R1P = alpha-D-ribose 1-phosphate(2-)
  dRibP = 2-deoxy-D-ribofuranose 1-phosphate(2-)
  Gua = guanine
  NP trimer = complex of 3 PNP
PMID: 6771276, 2104852, 3029074
Leads to: step 7
Leads on, in another pathway, to: Defective HPRT1 does not convert guanine or hypoxanthine to GMP or IMP

Step 3. inosine + phosphate => alpha-D-ribose 1-phosphate + hypoxanthine
Cytosolic purine nucleoside phosphorylase (PNP) trimer catalyzes the reversible reaction of inosine or deoxyinosine with orthophosphate to form hypoxanthine and ribose 1-phosphate or deoxyribose 1-phosphate (Ealick et al. 1990; Wiginton et al. 1980). While PNP is active with either nucleotide in vitro, levels of deoxyinosine are normally low in vivo, limiting the extent of this reaction. PNP deficiency in vivo is associated with accumulation of inosine and deoxyinosine and leads to immunodeficiency (Williams et al. 1987).
Equation: Ino, dI + Pi → R1P, dRibP + hypoxanthine
Takes place in: cytosol
Enzyme or catalyst: NP trimer, purine-nucleoside phosphorylase activity (EC 2.4.2.1)
Where:
  Ino, dI = any of Ino, dI
PMID: 6771276, 2104852, 3029074
Follows, from another pathway: adenosine + H2O + H(+) => inosine + NH4(+)
Leads to: step 5, step 4
Leads on, in another pathway, to: Defective HPRT1 does not convert guanine or hypoxanthine to GMP or IMP

Step 4. XDH dehydrogenates hypoxanthine to form xanthine
Cytosolic xanthine dehydrogenase (XDH) in its dehydrogenase form catalyzes the reaction of hypoxanthine with H2O and NAD+ to form xanthine and NADH + H+. The active form of the enzyme is a dimer (Saksela and Raivio 1996; Yamaguchi et al. 2007). The enzyme can be converted to an oxidase form that catalyzes the reaction of hypoxanthine with O2 to form xanthine and H2O2 (Ichida et al. 2012), annotated separately.
Equation: hypoxanthine + H2O + NAD → NADH + XAN + H+
Takes place in: cytosol
Enzyme or catalyst: XDH dimer, hypoxanthine dehydrogenase activity
Where:
  XAN = 9H-xanthine
  XDH dimer = complex of MPT, FAD(3-), 2 Iron Sulfur Cluster, 2 XDH
  MPT = molybdopterin
PMID: 23203137, 8670112, 17301077
Follows, from another pathway: Defective HPRT1 does not convert guanine or hypoxanthine to GMP or IMP
Leads to: step 8

Step 5. XDH oxidizes hypoxanthine to form xanthine
Cytosolic xanthine dehydrogenase (XDH) in its oxidase form catalyzes the reaction of hypoxanthine with H2O and oxygen to form xanthine and H2O2. The active form of the enzyme is a dimer (Saksela and Raivio 1996; Yamaguchi et al. 2007). The enzyme is said to occur predominantly in its dehydrogenase form, catalyzing the reaction of hypoxanthine with NAD+ to form xanthine and to be converted to the oxidase form annotated here in response to stress (Ichida et al. 2012).
Equation: O2 + hypoxanthine + H2O → XAN + H2O2
Takes place in: cytosol
Enzyme or catalyst: XDH dimer, hypoxanthine oxidase activity
PMID: 23203137, 8670112, 17301077
Follows, from another pathway: Defective HPRT1 does not convert guanine or hypoxanthine to GMP or IMP
Leads to: step 9
Leads on, in another pathway, to: 2 H2O2 => O2 + 2 H2O; 2 glutathione, reduced + H2O2 => glutathione, oxidized + 2 H2O

Step 6. DNPH1 hydrolyses dGMP
2'-deoxynucleoside 5'-phosphate N-hydrolase 1 (DNPH1 aka c-Myc-responsive protein RCL) is a cytosolic protein which catalyses the cleavage of the N-glycosidic bond of deoxyribonucleoside 5'-monophosphates to yield deoxyribose 5-phosphate (2DORP) and a purine or pyrimidine base. Of the six 2'-deoxynucleoside 5'-monophosphates, DNPH1 has highest affinity for the purine deoxynucleotide dGMP (Amiable et al. 2013). The same affinity for purine deoxynucleotides over pyrimidine deoxynucleotides was observed for rat Dnph1 (Ghiorghi et al. 2007). DNPH1 is a potential target for anti-cancer therapies (Amiable et al. 2014) as it is involved in cellular proliferation and is up-regulated in several types of cancer.
Equation: dGMP + H2O → 2DORP + Gua
Takes place in: cytosol
Enzyme or catalyst: DNPH1, 5-hydroxymethyl-dUMP N-hydrolase activity (EC 3.2.2)
Where:
  2DORP = 2-deoxy-D-ribofuranose 5-phosphate(2-)
PMID: 17234634, 24260472, 25108359
Leads to: step 7

Step 7. Guanine + H2O => Xanthine + NH4+
Cytosolic guanine deaminase (GDA) catalyzes the reaction of guanine and water to form xanthine and ammonia (Yuan et al. 1999). The active enzyme is a homodimer (Murphy et al. 2009).
Equation: H2O + H+ + Gua → NH4+ + XAN
Takes place in: cytosol
Enzyme or catalyst: GDA dimer, guanine deaminase activity (EC 3.5.4.3)
Where:
  GDA dimer = complex of 2 GDA, 2 Zn2+
PMID: 10075721, 19470646
Follows, from another pathway: Defective HPRT1 does not convert guanine or hypoxanthine to GMP or IMP
Leads to: step 9, step 8

Step 8. XDH dehydrogenates xanthine to form urate
Cytosolic xanthine dehydrogenase (XDH) in its dehydrogenase form catalyzes the reaction of xanthine with H2O and NAD+ to form urate and NADH + H+. The active form of the enzyme is a dimer (Saksela and Raivio 1996; Yamaguchi et al. 2007). The enzyme can be converted to an oxidase form that catalyzes the reaction of xanthine with O2 to form urate and H2O2 (Ichida et al. 2012), annotated separately.
Equation: XAN + H2O + NAD → NADH + urate + H+
Takes place in: cytosol
Enzyme or catalyst: XDH dimer, xanthine dehydrogenase activity (EC 1.17.1.4)
Where:
  urate = 7,9-dihydro-1H-purine-2,6,8(3H)-trione
PMID: 23203137, 8670112, 17301077

Step 9. XDH oxidizes xanthine to form urate
Cytosolic xanthine dehydrogenase (XDH) in its oxidase form catalyzes the reaction of xanthine with H2O and oxygen to form urate and H2O2. The active form of the enzyme is a dimer (Saksela and Raivio 1996; Yamaguchi et al. 2007). The enzyme is said to occur predominantly in its dehydrogenase form, catalyzing the reaction of xanthine with NAD+ to form urate and to be converted to the oxidase form annotated here in response to stress (Ichida et al. 2012).
Equation: O2 + XAN + H2O → urate + H2O2
Takes place in: cytosol
Enzyme or catalyst: XDH dimer, xanthine oxidase activity (EC 1.17.3.2)
PMID: 23203137, 8670112, 17301077
Leads on, in another pathway, to: 2 H2O2 => O2 + 2 H2O; 2 glutathione, reduced + H2O2 => glutathione, oxidized + 2 H2O

Step 10. XTP + H2O => XMP + PPi
Cytosolic ITPA dimer catalyzes the reaction of XTP and water to form XMP and PPi (pyrophosphate). Mg++ is required for enzymatic activity. The hydrolysis of XTP is thought to prevent its incorporation into mRNA, which would lead to aberrant protein synthesis (Lin et al. 2001; Abolhassani et al. 2010).
Equation: XTP + H2O → PPi + H+ + XMP
Takes place in: cytosol
Enzyme or catalyst: ITPA dimer, XTP diphosphatase activity (EC 3.6.1.66)
Positive regulators: Mg2+
Where:
  XMP = 5'-xanthylate(2-)
  ITPA dimer = complex of 2 ITPA
PMID: 20081199, 11278832

Step 11. ITPA hydrolyses ITP to IMP
Cytosolic ITPA dimer catalyzes the reaction of ITP and water to form IMP and PPi (pyrophosphate). Mg++ is required for enzymatic activity. The hydrolysis of ITP is thought to prevent its incorporation into mRNA, which would lead to aberrant protein synthesis (Lin et al. 2001; Abolhassani et al. 2010).
Equation: ITP + H2O → PPi + H+ + IMP
Takes place in: cytosol
Enzyme or catalyst: ITPA dimer, ITP diphosphatase activity (EC 3.6.1.66)
Positive regulators: Mg2+
PMID: 20081199, 11278832

Step 12. IMP + H2O => inosine + phosphate
Cytosolic 5'-nucleotidase IA catalyzes the hydrolysis of purine ribo- and deoxyribonucleoside monophosphates to nucleosides plus orthophosphate. The enzyme is allosterically activated by ADP (Hunsucker et al. 2001). The human enzyme is inferred to be a homotetramer with one Mg++ ion bound per subunit, based on its similarity to the pigeon heart enzyme (Bianchi and Spychala 2003; Sala-Newby et al. 1999; Skladanowski and Newby 1990).
Equation: (d)AMP, (d)GMP, (d)IMP + H2O → (d)A, (d)G, (d)I + Pi
Takes place in: cytosol
Enzyme or catalyst: NT5C1A tetramer, 5'-nucleotidase activity (EC 3.1.3.5)
Positive regulators: ADP
Where:
  (d)AMP, (d)GMP, (d)IMP = any of AMP, dAMP, GMP, dGMP, IMP, dIMP(2-)
  dAMP = 2'-deoxyadenosine 5'-monophosphate(2-)
  (d)A, (d)G, (d)I = any of Ade-Rib, dA, Gua-Rib, dG, Ino, dI
  Ade-Rib = adenosine
  dA = 2'-deoxyadenosine
  NT5C1A tetramer = complex of 4 Mg2+, 4 NT5C1A
PMID: 2344353, 12947102, 10364222, 11133996

Step 13. ITPA hydrolyses dITP to dIMP
Cytosolic ITPA dimer catalyzes the reaction of dITP and water to form dIMP and PPi (pyrophosphate). Mg++ is required for enzymatic activity. The hydrolysis of dITP is thought to prevent its incorporation into DNA, which would be mutagenic (Lin et al. 2001; Abolhassani et al. 2010).
Equation: H2O + dITP → dIMP(2-) + PPi + H+
Takes place in: cytosol
Enzyme or catalyst: ITPA dimer, dITP diphosphatase activity (EC 3.6.1.66)
Positive regulators: Mg2+
PMID: 20081199, 11278832

Step 14. IMP + H2O => inosine + phosphate
5'-nucleotidase (NT5E) associated with the plasma membrane catalyzes the reactions of extracellular AMP, dAMP, GMP, or IMP with H2O to yield the corresponding nucleoside and orthophosphate. The active enzyme is a glycolipid-anchored dimer (Misumi et al. 1990; Thompson et al. 1987; Zimmerman 1992)
Equation: H2O + AMP, dAMP, GMP, IMP → Ade-Rib, dA, Gua-Rib, Ino + Pi
Takes place in: extracellular region
Enzyme or catalyst: NT5E:Zn2+ dimer [plasma membrane], 5'-nucleotidase activity (EC 3.1.3.5)
Where:
  AMP, dAMP, GMP, IMP = any of AMP, dAMP, GMP, IMP(2-)
  Ade-Rib, dA, Gua-Rib, Ino = any of Ade-Rib, dA, Gua-Rib, Ino
  NT5E:Zn2+ dimer = complex of 2 NT5E, 2 Zn2+
PMID: 2129526, 3036115, 1637327

Step 15. IMP + H2O => inosine + phosphate
Cytosolic 5'3'-nucleotidase (NT5C) catalyzes the hydrolysis of deoxy- and ribo- guanosine and inosine nucleoside monophosphates to yield the corresponding nucleosides and orthophosphate. The active form of the enzyme is a homodimer, with an absolute requirement for Mg++ (Hoglund and Reichard 1990; Rampazzo et al. 2000). This enzyme appears to play a central role in the "substrate cycles" that regulate cytosolic deoxynucleotide levels (Gazziola et al. 2001).
Equation: (d)GMP, (d)IMP + H2O → Gu-Rib, dG, Ino, dI + Pi
Takes place in: cytosol
Enzyme or catalyst: NT5C dimer, 5'-nucleotidase activity (EC 3.1.3.5)
Where:
  NT5C dimer = complex of 2 NT5C, 2 Mg2+
PMID: 10681516, 2157703, 11083867

Step 16. AMP + H2O => adenosine + phosphate
5'-nucleotidase cytosolic IB catalyzes the hydrolysis of AMP to yield adenosine and orthophosphate. The human enzyme has been identified as the product of a recombinant DNA clone, but its biochemical properties are largely inferred from those of the better studied mouse and rat enzymes (Sala-Newby and Newby 2001; Sala-Newby et al. 2003).
Equation: AMP + H2O → Pi + Ade-Rib
Takes place in: cytosol
Enzyme or catalyst: NT5C1B, 5'-nucleotidase activity (EC 3.1.3.5)
Positive regulators: ADP
PMID: 12750059, 11690631

Genes (sub-pathways included) (17): ADPRM, DNPH1, GDA, ITPA, NT5C, NT5C1A, NT5C1B, NT5C2, NT5E, NUDT1, NUDT15, NUDT16, NUDT18, NUDT5, NUDT9, PNP, XDH

Pathway: Purine catabolism
Reactome R-HSA-74259; GO: purine nucleotide catabolic process (GO:0006195)

Parent pathway: Nucleotide catabolism
Child pathways:
- Phosphate bond hydrolysis by NUDT proteins

The purine bases guanine and hypoxanthine (derived from adenine by events in the purine salvage pathways) are converted to xanthine and then to urate uric acid, which is excreted from the body (Watts 1974). The end-point of this pathway in humans and hominoid primates is unusual. Most other mammals metabolize uric acid further to yield more soluble end products, and much speculation has centered on possible roles for high uric acid levels in normal human physiology.
PMID: 4620886